maduramicin biosynthetic gene cluster from Actinomadura sp. (MIBiG BGC0002431)

Organism: Actinomadura sp. (NCBI taxon 1989)
Biosynthetic class: PKS; saccharide
Locus: MN272733.1, positions 1-121610. Evidence linking the locus to the compound: Gene expression correlated with compound production
Annotation: completeness unknown, quality questionable.

Compounds
- maduramicin: SMILES CO[C@H]1C[C@@H](O[C@H]2C[C@H]([C@H]3O[C@](C)(O)[C@H](C)C[C@@H]3C)O[C@H]2[C@]2(C)CC[C@H]([C@]3(C)CC[C@]4(C[C@H](O)[C@@H](C)[C@@H]([C@@H](C)[C@@H]5O[C@](O)(CC(=O)O)[C@@H](C)[C@H](OC)[C@H]5OC)O4)O3)O2)O[C@@H](C)[C@@H]1OC; database ids npatlas:NPA032771

Genes, in cluster order
- madG4 (QFU19813.1): oxidoreductase. predicted role: biosynthetic, additional
- madG3 (QFU19816.1): NDP-hexose 2,3-dehydratase
- madG5 (QFU19814.1): dTDP-4-keto-6-deoxy-D-glucose epimerase. predicted role: biosynthetic, additional; domains dTDP_sugar_isom
- madG6 (QFU19815.1): dTDP-6-deoxy-L-hexose 3-O-methyltransferase
- madG7 (QFU19817.1): aldo/keto reductase. predicted role: biosynthetic, additional
- madG8 (QFU19818.1): sugar O-methyltransferase
- madR4 (QFU19819.1): transcriptional regulator. predicted role: regulatory
- madT1 (QFU19820.1): ABC transporter ATP-binding protein. predicted role: transport
- madT2 (QFU19821.1): ABC transporter permease
- madTE (QFU19822.1): type II Thioesterase. predicted role: biosynthetic, additional; domain order Thioesterase
- madG9 (QFU19823.1): glycosyltransferase. predicted role: biosynthetic, additional; domains MGT
- madU (QFU19824.1): hypothetical protein
- madA7 (QFU19825.1): PKS. predicted role: biosynthetic; domain order PKS_Docking_Nterm - PKS_KS(Modular-KS) - PKS_AT - PKS_KR - ACP - PKS_KS(Modular-KS) - PKS_AT - PKS_KR - ACP - PKS_KS(Modular-KS) - PKS_AT - PKS_KR - PKS_PP - PKS_Docking_Cterm
- madA8 (QFU19826.1): PKS. predicted role: biosynthetic; domain order PKS_Docking_Nterm - PKS_KS(Modular-KS) - PKS_AT - PKS_DH - PKS_KR - PKS_PP - PKS_Docking_Cterm
- madA9 (QFU19827.1): PKS. predicted role: biosynthetic; domain order PKS_Docking_Nterm - PKS_KS(Modular-KS) - PKS_AT - PKS_DH - PKS_KR - PKS_PP - PKS_Docking_Cterm
- madO1 (QFU19828.1): epoxidase. predicted role: biosynthetic, additional
- madI (QFU19829.1): epoxide hydrolase
- madO2 (QFU19830.1): epoxidase. predicted role: biosynthetic, additional
- madA10 (QFU19831.1): PKS. predicted role: biosynthetic, additional; domain order PKS_Docking_Nterm - PKS_KS(Modular-KS)
- madP1 (QFU19850.1): cytochrome P450. predicted role: biosynthetic, additional; domains p450
- madM1 (QFU19832.1): methyltransferase. predicted role: biosynthetic, additional; domain order oMT
- madA11 (QFU19833.1): ACP. predicted role: biosynthetic, additional; domain order PKS_PP
- madP2 (QFU19834.1): cytochrome P450. predicted role: biosynthetic, additional; domains p450
- madM2 (QFU19835.1): methyltransferase. predicted role: biosynthetic, additional; domain order oMT
- madG10 (QFU19836.1): glycosyltransferase. predicted role: biosynthetic, additional; domains Glyco_transf_28, MGT
- madE (QFU19837.1): polyketide thioesterase. predicted role: biosynthetic, additional; domains PF00561, Abhydrolase_6
- madA6 (QFU19838.1): PKS. predicted role: biosynthetic; domain order PKS_Docking_Nterm - PKS_KS(Modular-KS) - PKS_AT - PKS_KR - PKS_PP - PKS_Docking_Cterm
- madA5 (QFU19839.1): PKS. predicted role: biosynthetic; domain order PKS_Docking_Nterm - PKS_KS(Modular-KS) - PKS_AT - PKS_DH - PKS_KR - ACP - PKS_KS(Modular-KS) - PKS_AT - PKS_DH - PKS_ER - PKS_KR - ACP - PKS_Docking_Cterm
- madA4 (QFU19840.1): PKS. predicted role: biosynthetic; domain order PKS_Docking_Nterm - PKS_KS(Modular-KS) - PKS_AT - PKS_DH - PKS_KR - ACP - PKS_KS(Modular-KS) - PKS_AT - PKS_DH - PKS_ER - PKS_KR - PKS_PP - PKS_Docking_Cterm
- madA3 (QFU19841.1): PKS. predicted role: biosynthetic; domain order PKS_Docking_Nterm - PKS_KS(Modular-KS) - PKS_AT - PKS_DH - PKS_KR - PKS_PP - PKS_KS(Modular-KS) - PKS_AT - PKS_DH - PKS_ER - PKS_KR - PKS_PP - PKS_Docking_Cterm
- madA2 (QFU19842.1): PKS. predicted role: biosynthetic; domain order PKS_Docking_Nterm - PKS_KS(Modular-KS) - PKS_AT - PKS_DH - PKS_ER - PKS_KR - ACP - PKS_Docking_Cterm
- madA1 (QFU19843.1): PKS. predicted role: biosynthetic; domain order PKS_KS(Hybrid-KS) - PKS_AT - PKS_PP - PKS_KS(Modular-KS) - PKS_AT - PKS_DH - ACP - PKS_Docking_Cterm
- madT3 (QFU19844.1): ABC transporter ATP-binding protein. predicted role: transport
- madR1 (QFU19845.1): transcriptional regulator. predicted role: regulatory
- madG2 (QFU19846.1): dTDP-glucose 4,6-dehydratase. predicted role: biosynthetic, additional; domain order NAD_binding_4
- madG1 (QFU19847.1): glucose-1-phosphate thymidylyltransferase. predicted role: biosynthetic, additional; domains NTP_transf_3
- madR2 (QFU19848.1): transcriptional regulator. predicted role: regulatory
- madR3 (QFU19849.1): transcriptional regulator. predicted role: regulatory

References: PMID 31853778